Epigenetic regulations of Nrf2 signaling by noncoding RNAs in the pathogenesis of heart failure
Regulation of Nrf2 signaling pathway in heart failure: Role of extracellular vesicles and non-coding RNAs. Changhai Tian, et al. Free Radic Biol Med. ;167:218-231. PMC8096694, F2

Keap1-dependent Nrf2 degradation in the normal condition (A); miRNAs inhibit Nrf2 signaling by directly inhibiting Nrf2 translation (B); miRNAs enhance Nrf2 signaling by indirectly inhibiting Keap1 translation (C); miRNA impacts Nrf2 signaling by inhibiting the translation of Nrf2 transcriptional enhancers (Sirt1/Sirt6) (D); miRNAs enhance Nrf2 signaling by inhibiting the translation of Nrf2 binding competitor (Bach1) (E); lncRNA LINC00261 enhances Nrf2 signaling by sponging miRNA-23a-3p (F); The recruitment of the cardiac transcription factor cysteine-rich protein 2 (CRIP2) and CBP/p300 by lncRNA Sarrah to the Nrf2 promoter for chromatin remodeling and Nrf2 transcriptional activation (G).

Candidate Homo sapiens genes, from OCR of the figure and alias matching: BACH1, LINC00261, CRIP2, CUL3, KEAP1, SIRT1, SIRT6
Candidate Mus musculus genes, from OCR of the figure and alias matching: Bach1, Crip2, Cul3, Keap1, 106821731, Sirt1, Sirt6
